Caption: (A) A0A1D6CCI3 (bidirectional sugar transporter SWEET); (B) A0A1D5SYC3 (cellular glucose homeostasis-related proteins); (C) A0A1D5RVB4 (cellular glucose homeostasis-related proteins); (D) A0A1D5VEI9 (cellular glucose homeostasis-related proteins); (E) A0A077S2F2 (beta-glucosidase activity-related protein); (F) W5B5R3 (sucrose synthase); (G) A0A1D5RR02 (beta-amylase); (H) A0A1D5RRV7 (annexin); (I) A0A1D5TN57 (calcium ion binding-related protein); (J) A0A1D5WGA3 (nutrient reservoir-related protein); (K) P93594 (beta-amylase).
Paper: iTRAQ-based quantitative proteome analysis reveals metabolic changes between a cleistogamous wheat mutant and its wild-type wheat counterpart. Caiguo Tang, et al. PeerJ. 2019;7:e7104. PMC6585907, F6
Pathway figure: iTRAQ-based quantitative proteome analysis reveals metabolic changes between a cleistogamous wheat mutant and its wild-type wheat counterpart
